L-alanine degradation via dehydrogenase pathway in Staphylococcus aureus (strain NCTC 8325 / PS 47)

Class: Amino-acid degradation

Sub-pathway: NH(3) and pyruvate from L-alanine
Step 1 of 1: Alanine dehydrogenase 1, gene ald1 (SAOUHSC_01452), UniProt Q2FYJ2, EC 1.4.1.1
  L-alanine + NAD(+) + H2O = pyruvate + NH4(+) + NADH + H(+) [RHEA:18405]
Step 1 of 1: Alanine dehydrogenase 2, gene ald2 (SAOUHSC_01818), UniProt Q2FXL7, EC 1.4.1.1
  L-alanine + NAD(+) + H2O = pyruvate + NH4(+) + NADH + H(+) [RHEA:18405]
  Function: May play a role in cell wall synthesis as L-alanine is an important constituent of the peptidoglycan layer.
